BioModels MODEL1111240001: Huthmacher2010_HumanErythrocyte_MetabolicNetwork (part 3 of 4)

Publication: PMID 20807400

This model is from the article:
Antimalarial drug targets in Plasmodium falciparum predicted by st age-specific metabolic network analysis.
Huthmacher C, Hoppe A, Bulik S, Holzhütter HG. BMC Syst Biol. 2010 Aug 31;4:120. 20807400 ,
Abstract:
BACKGROUND:
Despite enormous efforts to combat malaria the disease still afflicts up to half a billion people each year of which more than one million die. Currently no appro ved vaccine is available and resistances to antimalarials are widely spread. Henc e, new antimalarial drugs are urgently needed. RESULTS:
Here, we present a computational analysis of the metabolism of Plasmodium falcipa rum, the deadliest malaria pathogen. We assembled a compartmentalized metabolic m odel and predicted life cycle stage specific metabolism with the help of a flux b alance approach that integrates gene expression data. Predicted metabolite exchan ges between parasite and host were found to be in good accordance with experiment al findings when the parasite's metabolic network was embedded into that of its h ost (erythrocyte). Knock-out simulations identified 307 indispensable metabolic r eactions within the parasite. 35 out of 57 experimentally demonstrated essential enzymes were recovered and another 16 enzymes, if additionally the assumption was made that nutrient uptake from the host cell is limited and all reactions cataly zed by the inhibited enzyme are blocked. This predicted set of putative drug targ ets, shown to be enriched with true targets by a factor of at least 2.75, was fur ther analyzed with respect to homology to human enzymes, functional similarity to therapeutic targets in other organisms and their predicted potency for prophylax is and disease treatment. CONCLUSIONS:
The results suggest that the set of essential enzymes predicted by our flux balan ce approach represents a promising starting point for further drug development.

106. T65: 5-Phospho-alpha-D-ribose 1-diphosphate [blood] <=> 5-Phospho-alpha-D-ribose 1-diphosphate [cytosol_host]
107. R00430_c_host: Pyruvate [cytosol_host] + GTP [cytosol_host] <=> GDP [cytosol_host] + Phosphoenolpyruvate [cytosol_host]
108. R02577_c_host: NADP+ [cytosol_host] + Propane-1,2-diol [cytosol_host] <=> Lactaldehyde [cytosol_host] + H+ [cytosol_host] + NADPH [cytosol_host]
109. R00132_c_host: Carbonic acid [cytosol_host] <=> H2O [cytosol_host] + CO2 [cytosol_host]
110. R03238_c_host: D-Tagatose 6-phosphate [cytosol_host] + UTP [cytosol_host] <=> UDP [cytosol_host] + D-Tagatose 1,6-bisphosphate [cytosol_host]
111. R02534_c_host: L-Noradrenaline [cytosol_host] + S-Adenosyl-L-methionine [cytosol_host] <=> S-Adenosyl-L-homocysteine [cytosol_host] + L-Normetanephrine [cytosol_host]
112. R00371_c_host: Glycine [cytosol_host] + Acetyl-CoA [cytosol_host] <=> CoA [cytosol_host] + L-2-Amino-3-oxobutanoic acid [cytosol_host]
113. R01015_c_host: (2R)-2-Hydroxy-3-(phosphonooxy)-propanal [cytosol_host] <=> Glycerone phosphate [cytosol_host]
114. T44: (R)-Lactate [blood] <=> (R)-Lactate [cytosol_host]
115. T85: Nicotinate [blood] <=> Nicotinate [cytosol_host]
116. T80: 4-Amino-5-hydroxymethyl-2-methylpyrimidine [blood] <=> 4-Amino-5-hydroxymethyl-2-methylpyrimidine [cytosol_host]
117. R00512_c_host: CMP [cytosol_host] + ATP [cytosol_host] <=> CDP [cytosol_host] + ADP [cytosol_host]
118. R01870_c_host: Pyrophosphate [cytosol_host] + Orotidine 5'-phosphate [cytosol_host] <=> 5-Phospho-alpha-D-ribose 1-diphosphate [cytosol_host] + Orotate [cytosol_host]
119. R00904_c_host: NAD+ [cytosol_host] + H2O [cytosol_host] + beta-Aminopropion aldehyde [cytosol_host] <=> beta-Alanine [cytosol_host] + H+ [cytosol_host] + NADH [cytosol_host]
120. R02619_c_host: 3-Sulfino-L-alanine [cytosol_host] + 2-Oxoglutarate [cytosol_host] <=> L-Glutamate [cytosol_host] + 3-Sulfinylpyruvate [cytosol_host]
121. R06029_c_host: G00055_c_host [cytosol_host] + UDP-D-galactose [cytosol_host] <=> UDP [cytosol_host] + G00052_c_host [cytosol_host]
122. T70: R-S-Glutathione [cytosol_host] <=> R-S-Glutathione [blood]
123. R02537_c_host: H2O [cytosol_host] + NADP+ [cytosol_host] + Phenylacetaldehyde [cytosol_host] <=> Phenylacetic acid [cytosol_host] + H+ [cytosol_host] + NADPH [cytosol_host]
124. R02352_c_host: NAD+ [cytosol_host] + Estradiol-17beta [cytosol_host] <=> Estrone [cytosol_host] + H+ [cytosol_host] + NADH [cytosol_host]
125. R08245_c_host: 5-Phospho-alpha-D-ribose 1-diphosphate [cytosol_host] + Thioguanine [cytosol_host] <=> Pyrophosphate [cytosol_host] + C16619_c_host [cytosol_host]
126. R00771_c_host: D-Glucose 6-phosphate [cytosol_host] <=> D-Fructose 6-phosphate [cytosol_host]
127. R00943_c_host: Tetrahydrofolate [cytosol_host] + Formate [cytosol_host] + ATP [cytosol_host] <=> Orthophosphate [cytosol_host] + 10-Formyltetrahydrofolate [cytosol_host] + ADP [cytosol_host]
128. R03105_c_host: Mercaptopyruvate [cytosol_host] + Sulfite [cytosol_host] <=> Thiosulfate [cytosol_host] + Pyruvate [cytosol_host]
129. Q00001_c_host: 0.101 Linoleate [cytosol_host] + 0.246 (9Z)-Octadecenoic acid [cytosol_host] + 0.1387 Octadecanoic acid [cytosol_host] + 0.0187 (9Z)-Hexadecenoic acid [cytosol_host] + 0.3115 Hexadecanoic acid [cytosol_host] <=> Fatty acid [cytosol_host]
130. R01063_c_host: Orthophosphate [cytosol_host] + NADP+ [cytosol_host] + (2R)-2-Hydroxy-3-(phosphonooxy)-propanal [cytosol_host] <=> 3-Phospho-D-glyceroyl phosphate [cytosol_host] + H+ [cytosol_host] + NADPH [cytosol_host]
131. R01066_c_host: 2-Deoxy-D-ribose 5-phosphate [cytosol_host] <=> (2R)-2-Hydroxy-3-(phosphonooxy)-propanal [cytosol_host] + Acetaldehyde [cytosol_host]
132. R01724_c_host: Pyrophosphate [cytosol_host] + Nicotinate D-ribonucleotide [cytosol_host] <=> 5-Phospho-alpha-D-ribose 1-diphosphate [cytosol_host] + Nicotinate [cytosol_host]
133. R04931_c_host: Selenocysteine [cytosol_host] + S-Adenosyl-L-methionine [cytosol_host] <=> S-Adenosyl-L-homocysteine [cytosol_host] + Se-Methylselenocysteine [cytosol_host]
134. R00965_c_host: Orotidine 5'-phosphate [cytosol_host] <=> UMP [cytosol_host] + CO2 [cytosol_host]
135. R01964_c_host: ITP [cytosol_host] + D-Glucosamine [cytosol_host] <=> D-Glucosamine 6-phosphate [cytosol_host] + IDP [cytosol_host]
136. R01092_c_host: D-Galactose [cytosol_host] + ATP [cytosol_host] <=> ADP [cytosol_host] + D-Galactose 1-phosphate [cytosol_host]
137. T53: HCO3- [cytosol_host] + Cl- [blood] <=> Cl- [cytosol_host] + HCO3- [blood]
138. R04887_c_host: 3,4-Dihydroxymandelate [cytosol_host] + S-Adenosyl-L-methionine [cytosol_host] <=> S-Adenosyl-L-homocysteine [cytosol_host] + 3-Methoxy-4-hydroxymandelate [cytosol_host]
139. T26: L-Valine [blood] <=> L-Valine [cytosol_host]
140. R01561_c_host: Orthophosphate [cytosol_host] + Adenosine [cytosol_host] <=> alpha-D-Ribose 1-phosphate [cytosol_host] + Adenine [cytosol_host]
141. R03531_c_host: H2O [cytosol_host] + dITP [cytosol_host] <=> Pyrophosphate [cytosol_host] + 2'-Deoxyinosine 5'-phosphate [cytosol_host]
142. R00330_c_host: GDP [cytosol_host] + ATP [cytosol_host] <=> GTP [cytosol_host] + ADP [cytosol_host]
143. R01547_c_host: dAMP [cytosol_host] + ATP [cytosol_host] <=> dADP [cytosol_host] + ADP [cytosol_host]
144. R05050_c_host: NAD+ [cytosol_host] + H2O [cytosol_host] + N4-Acetylaminobutanal [cytosol_host] <=> 4-Acetamidobutanoate [cytosol_host] + H+ [cytosol_host] + NADH [cytosol_host]
145. R00659_c_host: Pyruvate [cytosol_host] + UTP [cytosol_host] <=> UDP [cytosol_host] + Phosphoenolpyruvate [cytosol_host]
146. R03291_c_host: trans-4-Hydroxy-L-proline [cytosol_host] + NAD+ [cytosol_host] <=> L-1-Pyrroline-3-hydroxy-5-carboxylate [cytosol_host] + H+ [cytosol_host] + NADH [cytosol_host]
147. R04559_c_host: 1-(5'-Phosphoribosyl)-5-amino-4-(N-succinocarboxamide)-imidazole [cytosol_host] <=> Fumarate [cytosol_host] + 1-(5'-Phosphoribosyl)-5-amino-4-imidazolecarboxamide [cytosol_host]
148. T69: Orotate [blood] <=> Orotate [cytosol_host]
149. T22: L-Cysteine [blood] <=> L-Cysteine [cytosol_host]
150. T60: Putrescine [blood] <=> Putrescine [cytosol_host]
151. R02597_c_host: H2O [cytosol_host] + N-Acylneuraminate 9-phosphate [cytosol_host] <=> Orthophosphate [cytosol_host] + N-Acylneuraminate [cytosol_host]
152. R00571_c_host: NH3 [cytosol_host] + UTP [cytosol_host] + ATP [cytosol_host] <=> Orthophosphate [cytosol_host] + CTP [cytosol_host] + ADP [cytosol_host]
153. R02093_c_host: dTDP [cytosol_host] + ATP [cytosol_host] <=> ADP [cytosol_host] + dTTP [cytosol_host]
154. R08246_c_host: C16619_c_host [cytosol_host] + S-Adenosyl-L-methionine [cytosol_host] <=> S-Adenosyl-L-homocysteine [cytosol_host] + C16620_c_host [cytosol_host]
155. R00497_c_host: Glycine [cytosol_host] + gamma-L-Glutamyl-L-cysteine [cytosol_host] + ATP [cytosol_host] <=> Orthophosphate [cytosol_host] + Glutathione [cytosol_host] + ADP [cytosol_host]
156. R02353_c_host: NADP+ [cytosol_host] + Estradiol-17beta [cytosol_host] <=> Estrone [cytosol_host] + H+ [cytosol_host] + NADPH [cytosol_host]
157. R01230_c_host: NH3 [cytosol_host] + Xanthosine 5'-phosphate [cytosol_host] + ATP [cytosol_host] <=> Pyrophosphate [cytosol_host] + AMP [cytosol_host] + GMP [cytosol_host]
158. R00102_c_host: NAD+ [cytosol_host] + H2O [cytosol_host] <=> ADP-ribose [cytosol_host] + Nicotinamide [cytosol_host]
159. R01655_c_host: H2O [cytosol_host] + 5,10-Methenyltetrahydrofolate [cytosol_host] <=> 10-Formyltetrahydrofolate [cytosol_host] + H+ [cytosol_host]
160. T21: L-Tyrosine [blood] <=> L-Tyrosine [cytosol_host]
161. R04891_c_host: NAD+ [cytosol_host] + H2O [cytosol_host] + 3-Methoxy-4-hydroxyphenylglycolaldehyde [cytosol_host] <=> 3-Methoxy-4-hydroxymandelate [cytosol_host] + H+ [cytosol_host] + NADH [cytosol_host]
162. R01137_c_host: dADP [cytosol_host] + ATP [cytosol_host] <=> dATP [cytosol_host] + ADP [cytosol_host]
163. R01036_c_host: NAD+ [cytosol_host] + Glycerol [cytosol_host] <=> H+ [cytosol_host] + NADH [cytosol_host] + D-Glyceraldehyde [cytosol_host]
164. T90: 4-Aminobenzoate [blood] <=> 4-Aminobenzoate [cytosol_host]
165. R00899_c_host: H2O [cytosol_host] + Cys-Gly [cytosol_host] <=> Glycine [cytosol_host] + L-Cysteine [cytosol_host]
166. R00724_c_host: ITP [cytosol_host] + Pyruvate [cytosol_host] <=> Phosphoenolpyruvate [cytosol_host] + IDP [cytosol_host]
167. R00332_c_host: GMP [cytosol_host] + ATP [cytosol_host] <=> GDP [cytosol_host] + ADP [cytosol_host]
168. R02957_c_host: NAD+ [cytosol_host] + 2 H2O [cytosol_host] + D-Glucuronolactone [cytosol_host] <=> D-Glucarate [cytosol_host] + H+ [cytosol_host] + NADH [cytosol_host]
169. R03407_c_host: Androst-5-ene-3beta,17beta-diol [cytosol_host] + NADP+ [cytosol_host] <=> H+ [cytosol_host] + NADPH [cytosol_host] + 3beta-Hydroxyandrost-5-en-17-one [cytosol_host]
170. R03057_c_host: H2O [cytosol_host] + Leukotriene A4 [cytosol_host] <=> Leukotriene B4 [cytosol_host]
171. R00177_c_host: Pyrophosphate [cytosol_host] + Orthophosphate [cytosol_host] + S-Adenosyl-L-methionine [cytosol_host] <=> H2O [cytosol_host] + L-Methionine [cytosol_host] + ATP [cytosol_host]
172. T10: myo-Inositol [blood] <=> myo-Inositol [cytosol_host]
173. R01529_c_host: D-Ribulose 5-phosphate [cytosol_host] <=> D-Xylulose 5-phosphate [cytosol_host]
174. R00009_c_host: 2 H2O2 [cytosol_host] <=> Oxygen [cytosol_host] + 2 H2O [cytosol_host]
175. R00746_c_host: NADP+ [cytosol_host] + Ethanol [cytosol_host] <=> Acetaldehyde [cytosol_host] + H+ [cytosol_host] + NADPH [cytosol_host]
176. R00551_c_host: H2O [cytosol_host] + L-Arginine [cytosol_host] <=> Urea [cytosol_host] + L-Ornithine [cytosol_host]
177. R01843_c_host: D-Sedoheptulose 7-phosphate [cytosol_host] + ATP [cytosol_host] <=> ADP [cytosol_host] + D-Sedoheptulose 1,7-bisphosphate [cytosol_host]
178. T89: Folate [blood] <=> Folate [cytosol_host]
179. R00694_c_host: L-Phenylalanine [cytosol_host] + 2-Oxoglutarate [cytosol_host] <=> L-Glutamate [cytosol_host] + Phenylpyruvate [cytosol_host]
180. R01516_c_host: H2O [cytosol_host] + 2,3-Bisphospho-D-glycerate [cytosol_host] <=> Orthophosphate [cytosol_host] + 3-Phospho-D-glycerate [cytosol_host]
181. R01166_c_host: H2O [cytosol_host] + Carnosine [cytosol_host] <=> beta-Alanine [cytosol_host] + L-Histidine [cytosol_host]
182. R00875_c_host: NAD+ [cytosol_host] + D-Sorbitol [cytosol_host] <=> D-Fructose [cytosol_host] + H+ [cytosol_host] + NADH [cytosol_host]
183. R02493_c_host: Pyridoxamine [cytosol_host] + ATP [cytosol_host] <=> Pyridoxamine phosphate [cytosol_host] + ADP [cytosol_host]
184. R00662_c_host: H2O [cytosol_host] + UTP [cytosol_host] <=> Pyrophosphate [cytosol_host] + UMP [cytosol_host]
185. R00434_c_host: GTP [cytosol_host] <=> Pyrophosphate [cytosol_host] + 3',5'-Cyclic GMP [cytosol_host]
186. R00549_c_host: Riboflavin [cytosol_host] + ATP [cytosol_host] <=> FMN [cytosol_host] + ADP [cytosol_host]
187. R01876_c_host: Orthophosphate [cytosol_host] + Uridine [cytosol_host] <=> Uracil [cytosol_host] + alpha-D-Ribose 1-phosphate [cytosol_host]
188. R00658_c_host: 2-Phospho-D-glycerate [cytosol_host] <=> H2O [cytosol_host] + Phosphoenolpyruvate [cytosol_host]
189. R02003_c_host: Geranyl diphosphate [cytosol_host] + Isopentenyl diphosphate [cytosol_host] <=> Pyrophosphate [cytosol_host] + trans,trans-Farnesyl diphosphate [cytosol_host]
190. R00277_c_host: Oxygen [cytosol_host] + H2O [cytosol_host] + Pyridoxamine phosphate [cytosol_host] <=> H2O2 [cytosol_host] + Pyridoxal phosphate [cytosol_host] + NH3 [cytosol_host]
191. R03876_c_host: Ubiquitin [cytosol_host] + Protein lysine [cytosol_host] + ATP [cytosol_host] <=> Pyrophosphate [cytosol_host] + AMP [cytosol_host] + Protein N-ubiquityllysine [cytosol_host]
192. R02720_c_host: H2O [cytosol_host] + XTP [cytosol_host] <=> Pyrophosphate [cytosol_host] + Xanthosine 5'-phosphate [cytosol_host]
193. R00335_c_host: H2O [cytosol_host] + GTP [cytosol_host] <=> Orthophosphate [cytosol_host] + GDP [cytosol_host]
194. T74: Hexadecanoic acid [blood] <=> Hexadecanoic acid [cytosol_host]
195. T8: D-Glucose [blood] <=> D-Glucose [cytosol_host]
196. R02297_c_host: Orthophosphate [cytosol_host] + Xanthosine [cytosol_host] <=> alpha-D-Ribose 1-phosphate [cytosol_host] + Xanthine [cytosol_host]
197. R03332_c_host: H2O [cytosol_host] + 1-Phosphatidyl-D-myo-inositol [cytosol_host] <=> 1,2-Diacyl-sn-glycerol [cytosol_host] + Inositol 1-phosphate [cytosol_host]
198. R02123_c_host: NAD+ [cytosol_host] + H2O [cytosol_host] + Retinal [cytosol_host] <=> Retinoate [cytosol_host] + H+ [cytosol_host] + NADH [cytosol_host]
199. R02433_c_host: 2-Oxoglutarate [cytosol_host] + L-Cysteate [cytosol_host] <=> L-Glutamate [cytosol_host] + 3-Sulfopyruvate [cytosol_host]
200. R08243_c_host: H2O [cytosol_host] + C16617_c_host [cytosol_host] <=> Pyrophosphate [cytosol_host] + 9-(5-Phospho-1-ribofuranosyl)-6-mercaptopurine [cytosol_host]
201. T66: Oxalate [blood] <=> Oxalate [cytosol_host]
202. T35: Inosine [blood] <=> Inosine [cytosol_host]
203. R01431_c_host: NADP+ [cytosol_host] + Xylitol [cytosol_host] <=> D-Xylose [cytosol_host] + H+ [cytosol_host] + NADPH [cytosol_host]
204. R00164_c_host: H2O [cytosol_host] + Phosphoprotein [cytosol_host] <=> Orthophosphate [cytosol_host] + Protein [cytosol_host]
205. R04889_c_host: H2O [cytosol_host] + NADP+ [cytosol_host] + 3-Methoxy-4-hydroxyphenylacetaldehyde [cytosol_host] <=> Homovanillate [cytosol_host] + H+ [cytosol_host] + NADPH [cytosol_host]
206. R02557_c_host: Orthophosphate [cytosol_host] + Deoxyadenosine [cytosol_host] <=> 2-Deoxy-D-ribose 1-phosphate [cytosol_host] + Adenine [cytosol_host]
207. R01248_c_host: NAD+ [cytosol_host] + L-Proline [cytosol_host] <=> (S)-1-Pyrroline-5-carboxylate [cytosol_host] + H+ [cytosol_host] + NADH [cytosol_host]
208. R00510_c_host: CMP [cytosol_host] + H2O [cytosol_host] <=> Cytosine [cytosol_host] + D-Ribose 5-phosphate [cytosol_host]
209. R01838_c_host: NADP+ [cytosol_host] + Testosterone [cytosol_host] <=> Androst-4-ene-3,17-dione [cytosol_host] + H+ [cytosol_host] + NADPH [cytosol_host]
210. R03005_c_host: Nicotinate D-ribonucleotide [cytosol_host] + ATP [cytosol_host] <=> Pyrophosphate [cytosol_host] + Deamino-NAD+ [cytosol_host]
211. R03239_c_host: ITP [cytosol_host] + D-Tagatose 6-phosphate [cytosol_host] <=> IDP [cytosol_host] + D-Tagatose 1,6-bisphosphate [cytosol_host]
212. R02556_c_host: H2O [cytosol_host] + Deoxyadenosine [cytosol_host] <=> NH3 [cytosol_host] + Deoxyinosine [cytosol_host]
213. T57: Calcium [cytosol_host] + ATP [cytosol_host] <=> Orthophosphate [cytosol_host] + Calcium [blood] + ADP [cytosol_host]
214. R02142_c_host: Pyrophosphate [cytosol_host] + Xanthosine 5'-phosphate [cytosol_host] <=> 5-Phospho-alpha-D-ribose 1-diphosphate [cytosol_host] + Xanthine [cytosol_host]
215. R06168_c_host: UDP-D-galactose [cytosol_host] + G00044_c_host [cytosol_host] <=> UDP [cytosol_host] + G00039_c_host [cytosol_host]
216. T14: L-Arginine [blood] <=> L-Arginine [cytosol_host]
217. T58: Spermidine [blood] <=> Spermidine [cytosol_host]
218. R01805_c_host: N-Acetylneuraminate 9-phosphate [cytosol_host] + H2O [cytosol_host] <=> Orthophosphate [cytosol_host] + N-Acetylneuraminate [cytosol_host]
219. R03530_c_host: dIDP [cytosol_host] + ATP [cytosol_host] <=> dITP [cytosol_host] + ADP [cytosol_host]
220. R01961_c_host: D-Glucosamine [cytosol_host] + ATP [cytosol_host] <=> D-Glucosamine 6-phosphate [cytosol_host] + ADP [cytosol_host]
221. R00086_c_host: H2O [cytosol_host] + ATP [cytosol_host] <=> Orthophosphate [cytosol_host] + ADP [cytosol_host]
222. T9: D-Fructose [blood] <=> D-Fructose [cytosol_host]
223. T28: L-Isoleucine [blood] <=> L-Isoleucine [cytosol_host]
224. T71: Sodium [blood] + Orthophosphate [blood] <=> Orthophosphate [cytosol_host] + Sodium [cytosol_host]
225. R01665_c_host: dCMP [cytosol_host] + ATP [cytosol_host] <=> dCDP [cytosol_host] + ADP [cytosol_host]
226. R00127_c_host: AMP [cytosol_host] + ATP [cytosol_host] <=> 2 ADP [cytosol_host]
227. R00174_c_host: Pyridoxal [cytosol_host] + ATP [cytosol_host] <=> Pyridoxal phosphate [cytosol_host] + ADP [cytosol_host]
228. R01229_c_host: Pyrophosphate [cytosol_host] + GMP [cytosol_host] <=> Guanine [cytosol_host] + 5-Phospho-alpha-D-ribose 1-diphosphate [cytosol_host]
229. R01334_c_host: 2-Phosphoglycolate [cytosol_host] + H2O [cytosol_host] <=> Orthophosphate [cytosol_host] + Glycolate [cytosol_host]
230. R01041_c_host: Glycerol [cytosol_host] + NADP+ [cytosol_host] <=> H+ [cytosol_host] + NADPH [cytosol_host] + D-Glyceraldehyde [cytosol_host]
231. R00200_c_host: Pyruvate [cytosol_host] + ATP [cytosol_host] <=> Phosphoenolpyruvate [cytosol_host] + ADP [cytosol_host]
232. R02748_c_host: Orthophosphate [cytosol_host] + Deoxyinosine [cytosol_host] <=> 2-Deoxy-D-ribose 1-phosphate [cytosol_host] + Hypoxanthine [cytosol_host]
233. R03283_c_host: 4-Trimethylammoniobutanal [cytosol_host] + NAD+ [cytosol_host] + H2O [cytosol_host] <=> 4-Trimethylammoniobutanoate [cytosol_host] + H+ [cytosol_host] + NADH [cytosol_host]
234. R02867_c_host: ITP [cytosol_host] + D-Sorbitol [cytosol_host] <=> Sorbitol 6-phosphate [cytosol_host] + IDP [cytosol_host]
235. T1: Glycerol [blood] <=> Glycerol [cytosol_host]
236. T68: Thiamin [blood] <=> Thiamin [cytosol_host]
237. R04548_c_host: Glycoprotein alpha-L-fucosyl-(1,2)-D-galactose [cytosol_host] + UDP-D-galactose [cytosol_host] <=> UDP [cytosol_host] + Glycoprotein [cytosol_host]
238. T75: (9Z)-Hexadecenoic acid [blood] <=> (9Z)-Hexadecenoic acid [cytosol_host]
239. T42: Cl- [blood] <=> Cl- [cytosol_host]
240. R01364_c_host: Acetoacetate [cytosol_host] + Fumarate [cytosol_host] <=> H2O [cytosol_host] + 4-Fumarylacetoacetate [cytosol_host]
241. R00291_c_host: UDP-glucose [cytosol_host] <=> UDP-D-galactose [cytosol_host]
242. R01026_c_host: H2O [cytosol_host] + Acetylcholine [cytosol_host] <=> Choline [cytosol_host] + Acetate [cytosol_host]
243. R00115_c_host: 2 Glutathione [cytosol_host] + NADP+ [cytosol_host] <=> Glutathione disulfide [cytosol_host] + H+ [cytosol_host] + NADPH [cytosol_host]
244. R03701_c_host: Thiopurine [cytosol_host] + S-Adenosyl-L-methionine [cytosol_host] <=> Thiopurine S-methylether [cytosol_host] + S-Adenosyl-L-homocysteine [cytosol_host]
245. R03237_c_host: CTP [cytosol_host] + D-Tagatose 6-phosphate [cytosol_host] <=> CDP [cytosol_host] + D-Tagatose 1,6-bisphosphate [cytosol_host]
246. R00619_c_host: Thiamin [cytosol_host] + ATP [cytosol_host] <=> AMP [cytosol_host] + Thiamin diphosphate [cytosol_host]
247. R01251_c_host: NADP+ [cytosol_host] + L-Proline [cytosol_host] <=> (S)-1-Pyrroline-5-carboxylate [cytosol_host] + H+ [cytosol_host] + NADPH [cytosol_host]
248. R01095_c_host: D-Galactose [cytosol_host] + H+ [cytosol_host] + NADPH [cytosol_host] <=> Galactitol [cytosol_host] + NADP+ [cytosol_host]
249. T2: L-Arabitol [blood] <=> L-Arabitol [cytosol_host]
250. R01658_c_host: Dimethylallyl diphosphate [cytosol_host] + Isopentenyl diphosphate [cytosol_host] <=> Geranyl diphosphate [cytosol_host] + Pyrophosphate [cytosol_host]
251. R01641_c_host: (2R)-2-Hydroxy-3-(phosphonooxy)-propanal [cytosol_host] + D-Sedoheptulose 7-phosphate [cytosol_host] <=> D-Xylulose 5-phosphate [cytosol_host] + D-Ribose 5-phosphate [cytosol_host]
252. Q00002_c_host: CoA [cytosol_host] + Fatty acid [cytosol_host] + ATP [cytosol_host] <=> Pyrophosphate [cytosol_host] + AMP [cytosol_host] + Acyl-CoA [cytosol_host]
253. R01312_c_host: Phosphatidylcholine [cytosol_host] + H2O [cytosol_host] <=> Choline phosphate [cytosol_host] + 1,2-Diacyl-sn-glycerol [cytosol_host]
254. R01848_c_host: ITP [cytosol_host] + D-Sedoheptulose 7-phosphate [cytosol_host] <=> IDP [cytosol_host] + D-Sedoheptulose 1,7-bisphosphate [cytosol_host]
255. R01711_c_host: Oxygen [cytosol_host] + Pyridoxine [cytosol_host] <=> H2O2 [cytosol_host] + Pyridoxal [cytosol_host]
256. T27: L-Threonine [blood] <=> L-Threonine [cytosol_host]
257. R06590_c_host: D-Ribose 5-phosphate [cytosol_host] + Aminofructose 6-phosphate [cytosol_host] <=> Iminoerythrose 4-phosphate [cytosol_host] + D-Sedoheptulose 7-phosphate [cytosol_host]
258. R01068_c_host: D-Fructose 1,6-bisphosphate [cytosol_host] <=> (2R)-2-Hydroxy-3-(phosphonooxy)-propanal [cytosol_host] + Glycerone phosphate [cytosol_host]
259. T13: L-Aspartate [blood] <=> L-Aspartate [cytosol_host]
260. T15: L-Glutamine [blood] <=> L-Glutamine [cytosol_host]
261. R02530_c_host: (R)-S-Lactoylglutathione [cytosol_host] <=> Glutathione [cytosol_host] + Methylglyoxal [cytosol_host]
262. R01512_c_host: 3-Phospho-D-glycerate [cytosol_host] + ATP [cytosol_host] <=> 3-Phospho-D-glyceroyl phosphate [cytosol_host] + ADP [cytosol_host]
263. T84: Riboflavin [blood] <=> Riboflavin [cytosol_host]
264. R06728_c_host: H2O [cytosol_host] + Cocaine [cytosol_host] <=> Ecgonine methyl ester [cytosol_host] + Benzoate [cytosol_host]
265. R00104_c_host: NAD+ [cytosol_host] + ATP [cytosol_host] <=> NADP+ [cytosol_host] + ADP [cytosol_host]
266. T32: L-Carnitine [blood] <=> L-Carnitine [cytosol_host]
267. R01836_c_host: NAD+ [cytosol_host] + Testosterone [cytosol_host] <=> Androst-4-ene-3,17-dione [cytosol_host] + H+ [cytosol_host] + NADH [cytosol_host]
268. Q00017_c_host: H2O [cytosol_host] + Anilide [cytosol_host] <=> Aniline [cytosol_host] + Fatty acid [cytosol_host]
269. R00830_c_host: Glycine [cytosol_host] + Succinyl-CoA [cytosol_host] <=> CoA [cytosol_host] + 5-Aminolevulinate [cytosol_host] + CO2 [cytosol_host]
270. R02920_c_host: L-Adrenaline [cytosol_host] + S-Adenosyl-L-methionine [cytosol_host] <=> S-Adenosyl-L-homocysteine [cytosol_host] + L-Metanephrine [cytosol_host]
271. R00289_c_host: D-Glucose 1-phosphate [cytosol_host] + UTP [cytosol_host] <=> Pyrophosphate [cytosol_host] + UDP-glucose [cytosol_host]
272. R01132_c_host: Pyrophosphate [cytosol_host] + IMP [cytosol_host] <=> 5-Phospho-alpha-D-ribose 1-diphosphate [cytosol_host] + Hypoxanthine [cytosol_host]
273. R01271_c_host: Pyrophosphate [cytosol_host] + Nicotinamide D-ribonucleotide [cytosol_host] <=> Nicotinamide [cytosol_host] + 5-Phospho-alpha-D-ribose 1-diphosphate [cytosol_host]
274. R04491_c_host: 5-(D-Galactosyloxy)-L-lysine-procollagen [cytosol_host] + UDP-glucose [cytosol_host] <=> UDP [cytosol_host] + 1,2-D-Glucosyl-5-D-(galactosyloxy)-L-lysine-procollagen [cytosol_host]
275. R01662_c_host: 3-Phospho-D-glyceroyl phosphate [cytosol_host] <=> 2,3-Bisphospho-D-glycerate [cytosol_host]